# Levothyroxine sodium (USP)
KEGG drug D01010
Also called: Levothyroxine sodium hydrate (JP18); Levothroid (TN); Levoxyl (TN); Synthroid (TN)

Properties
* Formula: C15H10I4NO4. Na. xH2O

Efficacy
* Replenisher (thyroid hormone)

Diseases
* Hypothyroidism
* Hashimoto's thyroiditis

Targets
* NR1A (THR)

Pathways of the targets
* Neuroactive ligand-receptor interaction (hsa04080)
* Thyroid hormone signaling pathway (hsa04919)

Networks
* TRH-TSH-TH signaling (nt06322)

Class
* Hormonal agent
* DG01953  Thyroid preparation
* DG01608  Thyroid hormone replenisher

Products
* ERMEZA (Viatris Specialty LLC), EUTHYROX (Provell Pharmaceuticals), LEVO-T (Neolpharma), LEVOTHYROXINE SODIUM (A-S Medication Solutions), LEVOTHYROXINE SODIUM (A-S Medication Solutions), LEVOTHYROXINE SODIUM (Alvogen), LEVOTHYROXINE SODIUM (Bryant Ranch Prepack), LEVOTHYROXINE SODIUM (Bryant Ranch Prepack), LEVOTHYROXINE SODIUM (Bryant Ranch Prepack), LEVOTHYROXINE SODIUM (Bryant Ranch Prepack), LEVOTHYROXINE SODIUM (Bryant Ranch Prepack), LEVOTHYROXINE SODIUM (Bryant Ranch Prepack), LEVOTHYROXINE SODIUM (Bryant Ranch Prepack), LEVOTHYROXINE SODIUM (Bryant Ranch Prepack), LEVOTHYROXINE SODIUM (Bryant Ranch Prepack), LEVOTHYROXINE SODIUM (DIRECT RX), LEVOTHYROXINE SODIUM (Fresenius Kabi USA), LEVOTHYROXINE SODIUM (NCS HealthCare of KY), LEVOTHYROXINE SODIUM (Northwind Health Company), LEVOTHYROXINE SODIUM (Northwind Health Company), LEVOTHYROXINE SODIUM (Northwind Health Company), LEVOTHYROXINE SODIUM (Northwind Health Company), LEVOTHYROXINE SODIUM (NuCar Pharmaceuticals), LEVOTHYROXINE SODIUM (NuCare Pharmaceuticals), LEVOTHYROXINE SODIUM (NuCare Pharmaceuticals), LEVOTHYROXINE SODIUM (Preferred Pharmaceuticals), LEVOTHYROXINE SODIUM (Preferred Pharmaceuticals), LEVOTHYROXINE SODIUM (Preferred Pharmaceuticals), LEVOTHYROXINE SODIUM (Preferred Pharmaceuticals), LEVOTHYROXINE SODIUM (Preferred Pharmaceuticals), LEVOTHYROXINE SODIUM (Preferred Pharmaceuticals), LEVOTHYROXINE SODIUM (Preferred Pharmaceuticals), LEVOTHYROXINE SODIUM (Preferred Pharmaceuticals), LEVOTHYROXINE SODIUM (Preferred Pharmaceuticals), LEVOTHYROXINE SODIUM (Preferred Pharmaceuticals), LEVOTHYROXINE SODIUM (Proficient Rx LP), LEVOTHYROXINE SODIUM (Proficient Rx LP), LEVOTHYROXINE SODIUM (Proficient Rx LP), LEVOTHYROXINE SODIUM (Proficient Rx LP), LEVOTHYROXINE SODIUM (Proficient Rx LP), LEVOTHYROXINE SODIUM (Proficient Rx LP), LEVOTHYROXINE SODIUM (Proficient Rx LP), LEVOTHYROXINE SODIUM (Proficient Rx LP), LEVOTHYROXINE SODIUM (Proficient Rx LP), LEVOTHYROXINE SODIUM (Proficient Rx LP), LEVOXYL (Pfizer Laboratories Div Pfizer), SYNTHROID (AbbVie), THYQUIDITY (Oliva Therapeutics), TIROSINT (IBSA Pharma), TIROSINT (IBSA Pharma), UNITHROID (Amneal Pharmaceuticals LLC); LEVOTHYROXINE SODIUM (A-S Medication Solutions), LEVOTHYROXINE SODIUM (A-S Medication Solutions), LEVOTHYROXINE SODIUM (A-S Medication Solutions), LEVOTHYROXINE SODIUM (A-S Medication Solutions), LEVOTHYROXINE SODIUM (A-S Medication Solutions), LEVOTHYROXINE SODIUM (A-S Medication Solutions), LEVOTHYROXINE SODIUM (A-S Medication Solutions), LEVOTHYROXINE SODIUM (A-S Medication Solutions), LEVOTHYROXINE SODIUM (A-S Medication Solutions), LEVOTHYROXINE SODIUM (A-S Medication Solutions), LEVOTHYROXINE SODIUM (A-S Medication Solutions), LEVOTHYROXINE SODIUM (A-S Medication Solutions), LEVOTHYROXINE SODIUM (A-S Medication Solutions), LEVOTHYROXINE SODIUM (A-S Medication Solutions), LEVOTHYROXINE SODIUM (A-S Medication Solutions), LEVOTHYROXINE SODIUM (A-S Medication Solutions), LEVOTHYROXINE SODIUM (A-S Medication Solutions), LEVOTHYROXINE SODIUM (A-S Medication Solutions), LEVOTHYROXINE SODIUM (A-S Medication Solutions), LEVOTHYROXINE SODIUM (A-S Medication Solutions), LEVOTHYROXINE SODIUM (A-S Medication Solutions), LEVOTHYROXINE SODIUM (A-S Medication Solutions), LEVOTHYROXINE SODIUM (A-S Medication Solutions), LEVOTHYROXINE SODIUM (A-S Medication Solutions), LEVOTHYROXINE SODIUM (A-S Medication Solutions), LEVOTHYROXINE SODIUM (A-S Medication Solutions), LEVOTHYROXINE SODIUM (A-S Medication Solutions), LEVOTHYROXINE SODIUM (A-S Medication Solutions), LEVOTHYROXINE SODIUM (A-S Medication Solutions), LEVOTHYROXINE SODIUM (A-S Medication Solutions), LEVOTHYROXINE SODIUM (A-S Medication Solutions), LEVOTHYROXINE SODIUM (A-S Medication Solutions), LEVOTHYROXINE SODIUM (A-S Medication Solutions), LEVOTHYROXINE SODIUM (A-S Medication Solutions), LEVOTHYROXINE SODIUM (A-S Medication Solutions), LEVOTHYROXINE SODIUM (A-S Medication Solutions), LEVOTHYROXINE SODIUM (A-S Medication Solutions), LEVOTHYROXINE SODIUM (A-S Medication Solutions), LEVOTHYROXINE SODIUM (A-S Medication Solutions), LEVOTHYROXINE SODIUM (A-S Medication Solutions), LEVOTHYROXINE SODIUM (A-S Medication Solutions), LEVOTHYROXINE SODIUM (A-S Medication Solutions), LEVOTHYROXINE SODIUM (A-S Medication Solutions), LEVOTHYROXINE SODIUM (A-S Medication Solutions), LEVOTHYROXINE SODIUM (A-S Medication Solutions), LEVOTHYROXINE SODIUM (A-S Medication Solutions), LEVOTHYROXINE SODIUM (A-S Medication Solutions), LEVOTHYROXINE SODIUM (A-S Medication Solutions), LEVOTHYROXINE SODIUM (A-S Medication Solutions), LEVOTHYROXINE SODIUM (A-S Medication Solutions), LEVOTHYROXINE SODIUM (A-S Medication Solutions), LEVOTHYROXINE SODIUM (A-S Medication Solutions), LEVOTHYROXINE SODIUM (A-S Medication Solutions), LEVOTHYROXINE SODIUM (A-S Medication Solutions), LEVOTHYROXINE SODIUM (A-S Medication Solutions), LEVOTHYROXINE SODIUM (A-S Medication Solutions), LEVOTHYROXINE SODIUM (A-S Medication Solutions), LEVOTHYROXINE SODIUM (A-S Medication Solutions), LEVOTHYROXINE SODIUM (A-S Medication Solutions), LEVOTHYROXINE SODIUM (A-S Medication Solutions), LEVOTHYROXINE SODIUM (A-S Medication Solutions), LEVOTHYROXINE SODIUM (A-S Medication Solutions), LEVOTHYROXINE SODIUM (ASCLEMED USA), LEVOTHYROXINE SODIUM (Accord Healthcare), LEVOTHYROXINE SODIUM (American Health Packaging), LEVOTHYROXINE SODIUM (Amneal Pharmaceuticals NY LLC), LEVOTHYROXINE SODIUM (Aurobindo Pharma Limited), LEVOTHYROXINE SODIUM (Bryant Ranch Prepack), LEVOTHYROXINE SODIUM (Bryant Ranch Prepack), LEVOTHYROXINE SODIUM (Bryant Ranch Prepack), LEVOTHYROXINE SODIUM (Bryant Ranch Prepack), LEVOTHYROXINE SODIUM (Bryant Ranch Prepack), LEVOTHYROXINE SODIUM (Bryant Ranch Prepack), LEVOTHYROXINE SODIUM (Bryant Ranch Prepack), LEVOTHYROXINE SODIUM (Bryant Ranch Prepack), LEVOTHYROXINE SODIUM (Bryant Ranch Prepack), LEVOTHYROXINE SODIUM (Bryant Ranch Prepack), LEVOTHYROXINE SODIUM (Bryant Ranch Prepack), LEVOTHYROXINE SODIUM (Bryant Ranch Prepack), LEVOTHYROXINE SODIUM (Bryant Ranch Prepack), LEVOTHYROXINE SODIUM (Bryant Ranch Prepack), LEVOTHYROXINE SODIUM (Bryant Ranch Prepack), LEVOTHYROXINE SODIUM (Bryant Ranch Prepack), LEVOTHYROXINE SODIUM (Bryant Ranch Prepack), LEVOTHYROXINE SODIUM (Bryant Ranch Prepack), LEVOTHYROXINE SODIUM (Bryant Ranch Prepack), LEVOTHYROXINE SODIUM (Bryant Ranch Prepack), LEVOTHYROXINE SODIUM (Bryant Ranch Prepack), LEVOTHYROXINE SODIUM (Bryant Ranch Prepack), LEVOTHYROXINE SODIUM (Bryant Ranch Prepack), LEVOTHYROXINE SODIUM (Bryant Ranch Prepack), LEVOTHYROXINE SODIUM (Bryant Ranch Prepack), LEVOTHYROXINE SODIUM (Bryant Ranch Prepack), LEVOTHYROXINE SODIUM (Bryant Ranch Prepack), LEVOTHYROXINE SODIUM (Bryant Ranch Prepack), LEVOTHYROXINE SODIUM (Bryant Ranch Prepack), LEVOTHYROXINE SODIUM (Bryant Ranch Prepack), LEVOTHYROXINE SODIUM (Bryant Ranch Prepack), LEVOTHYROXINE SODIUM (Bryant Ranch Prepack), LEVOTHYROXINE SODIUM (Bryant Ranch Prepack), LEVOTHYROXINE SODIUM (Bryant Ranch Prepack), LEVOTHYROXINE SODIUM (Bryant Ranch Prepack), LEVOTHYROXINE SODIUM (Bryant Ranch Prepack), LEVOTHYROXINE SODIUM (Bryant Ranch Prepack), LEVOTHYROXINE SODIUM (Bryant Ranch Prepack), LEVOTHYROXINE SODIUM (Bryant Ranch Prepack), LEVOTHYROXINE SODIUM (Bryant Ranch Prepack), LEVOTHYROXINE SODIUM (Bryant Ranch Prepack), LEVOTHYROXINE SODIUM (Bryant Ranch Prepack), LEVOTHYROXINE SODIUM (Bryant Ranch Prepack), LEVOTHYROXINE SODIUM (Camber Pharmaceuticals), LEVOTHYROXINE SODIUM (Cardinal Health 107), LEVOTHYROXINE SODIUM (Cardinal Health 107), LEVOTHYROXINE SODIUM (Coupler LLC), LEVOTHYROXINE SODIUM (Coupler LLC), LEVOTHYROXINE SODIUM (Direct Rx), LEVOTHYROXINE SODIUM (Direct_Rx), LEVOTHYROXINE SODIUM (Direct_rx), LEVOTHYROXINE SODIUM (Lannett Company), LEVOTHYROXINE SODIUM (Lupin Pharmaceuticals), LEVOTHYROXINE SODIUM (Macleods Pharmaceuticals Limited), LEVOTHYROXINE SODIUM (Major Pharmaceuticals), LEVOTHYROXINE SODIUM (Mylan Institutional), LEVOTHYROXINE SODIUM (Mylan Institutional), LEVOTHYROXINE SODIUM (Mylan Pharmaceuticals), LEVOTHYROXINE SODIUM (NorthStar RxLLC), LEVOTHYROXINE SODIUM (Northwind Health Company), LEVOTHYROXINE SODIUM (Northwind Health Company), LEVOTHYROXINE SODIUM (Northwind Health Company), LEVOTHYROXINE SODIUM (Northwind Health Company), LEVOTHYROXINE SODIUM (Northwind Health Company), LEVOTHYROXINE SODIUM (Northwind Health Company), LEVOTHYROXINE SODIUM (Northwind Health Company), LEVOTHYROXINE SODIUM (Northwind Health Company), LEVOTHYROXINE SODIUM (Northwind Health Company), LEVOTHYROXINE SODIUM (Northwind Health Company), LEVOTHYROXINE SODIUM (Northwind Health Company), LEVOTHYROXINE SODIUM (Northwind Health Company), LEVOTHYROXINE SODIUM (Northwind Health Company), LEVOTHYROXINE SODIUM (Northwind Health Company), LEVOTHYROXINE SODIUM (Northwind Health Company), LEVOTHYROXINE SODIUM (Northwind Health Company), LEVOTHYROXINE SODIUM (Northwind Health Company), LEVOTHYROXINE SODIUM (Northwind Health Company), LEVOTHYROXINE SODIUM (Northwind Health Company), LEVOTHYROXINE SODIUM (Northwind Health Company), LEVOTHYROXINE SODIUM (Northwind Health Company), LEVOTHYROXINE SODIUM (Northwind Health Company), LEVOTHYROXINE SODIUM (Northwind Health Company), LEVOTHYROXINE SODIUM (Northwind Health Company), LEVOTHYROXINE SODIUM (Northwind Health Company), LEVOTHYROXINE SODIUM (NuCare Pharmaceuticals), LEVOTHYROXINE SODIUM (NuCare Pharmaceuticals), LEVOTHYROXINE SODIUM (NuCare Pharmaceuticals), LEVOTHYROXINE SODIUM (NuCare Pharmaceuticals), LEVOTHYROXINE SODIUM (NuCare Pharmaceuticals), LEVOTHYROXINE SODIUM (NuCare Pharmaceuticals), LEVOTHYROXINE SODIUM (NuCare Pharmaceuticals), LEVOTHYROXINE SODIUM (NuCare Pharmaceuticals), LEVOTHYROXINE SODIUM (NuCare Pharmaceuticals), LEVOTHYROXINE SODIUM (NuCare Pharmaceuticals), LEVOTHYROXINE SODIUM (NuCarePharmaceuticals), LEVOTHYROXINE SODIUM (PD-Rx Pharmaceuticals), LEVOTHYROXINE SODIUM (PD-Rx Pharmaceuticals), LEVOTHYROXINE SODIUM (Preferred Pharmaceuticals), LEVOTHYROXINE SODIUM (Preferred Pharmaceuticals), LEVOTHYROXINE SODIUM (Preferred Pharmaceuticals), LEVOTHYROXINE SODIUM (Preferred Pharmaceuticals), LEVOTHYROXINE SODIUM (Preferred Pharmaceuticals), LEVOTHYROXINE SODIUM (Preferred Pharmaceuticals), LEVOTHYROXINE SODIUM (Preferred Pharmaceuticals), LEVOTHYROXINE SODIUM (Preferred Pharmaceuticals), LEVOTHYROXINE SODIUM (Preferred Pharmaceuticals), LEVOTHYROXINE SODIUM (Preferred Pharmaceuticals), LEVOTHYROXINE SODIUM (Preferred Pharmaceuticals), LEVOTHYROXINE SODIUM (Preferred Pharmaceuticals), LEVOTHYROXINE SODIUM (Preferred Pharmaceuticals), LEVOTHYROXINE SODIUM (Proficient Rx LP), LEVOTHYROXINE SODIUM (Proficient Rx LP), LEVOTHYROXINE SODIUM (Proficient Rx LP), LEVOTHYROXINE SODIUM (Proficient Rx LP), LEVOTHYROXINE SODIUM (Proficient Rx LP), LEVOTHYROXINE SODIUM (Proficient Rx LP), LEVOTHYROXINE SODIUM (Proficient Rx LP), LEVOTHYROXINE SODIUM (Proficient Rx LP), LEVOTHYROXINE SODIUM (Proficient Rx LP), LEVOTHYROXINE SODIUM (Proficient Rx LP), LEVOTHYROXINE SODIUM (Proficient Rx LP), LEVOTHYROXINE SODIUM (Proficient Rx LP), LEVOTHYROXINE SODIUM (REMEDYREPACK), LEVOTHYROXINE SODIUM (REMEDYREPACK), LEVOTHYROXINE SODIUM (REMEDYREPACK), LEVOTHYROXINE SODIUM (REMEDYREPACK), LEVOTHYROXINE SODIUM (REMEDYREPACK), LEVOTHYROXINE SODIUM (REMEDYREPACK), LEVOTHYROXINE SODIUM (REMEDYREPACK), LEVOTHYROXINE SODIUM (REMEDYREPACK), LEVOTHYROXINE SODIUM (REMEDYREPACK), LEVOTHYROXINE SODIUM (REMEDYREPACK), LEVOTHYROXINE SODIUM (REMEDYREPACK), LEVOTHYROXINE SODIUM (REMEDYREPACK), LEVOTHYROXINE SODIUM (REMEDYREPACK), LEVOTHYROXINE SODIUM (RedPharm Drug), LEVOTHYROXINE SODIUM (Redpharm drug), LEVOTHYROXINE SODIUM (Redpharm drug), LEVOTHYROXINE SODIUM (Teva Pharmaceuticals), LEVOTHYROXINE SODIUM (XLCare Pharmaceuticals), LEVOTHYROXINE SODIUM (YARAL Pharma)

Classification
* Anatomical Therapeutic Chemical (ATC) classification > H SYSTEMIC HORMONAL PREPARATIONS, EXCL. SEX HORMONES AND INSULINS > H03 THYROID THERAPY > H03A THYROID PREPARATIONS > H03AA Thyroid hormones > H03AA01 Levothyroxine sodium
* USP drug classification > Hormonal Agents, Stimulant/Replacement/Modifying (Thyroid) > Levothyroxine
* Therapeutic category of drugs in Japan > 2  Agents affecting individual organs > 24  Hormones > 243  Thyroid and parathyroid hormone preparations > 2431  Thyroid hormones
* Drug groups > Hormonal agent > DG01953  Thyroid preparation > DG01608  Thyroid hormone replenisher > DG00510  Levothyroxine
* Target-based classification of drugs > Nuclear receptors > Thyroid hormone like receptors > Thyroid hormone receptor (THR) > NR1A (THR)
* Drugs listed in the Japanese Pharmacopoeia > Chemicals

Comment
* Therapeutic category: 2431
* ATC code: H03AA01
* Chemical structure group: DG00510
* Product (DG00510): D01010<JP/US> D11113<US>

Cross-references
* CAS: 25416-65-3
* PubChem: 7848073
* ChEBI: 6447
* LigandBox: D01010
